Organism: Anaeromyxobacter dehalogenans (strain ATCC BAA-258 / DSM 21875 / 2CP-1)

Sub-pathway: D-glyceraldehyde 3-phosphate and glycerone phosphate from D-glucose
Step 2 of 4: Glucose-6-phosphate isomerase, gene pgi (A2cp1_3272), UniProt B8JGW9, EC 5.3.1.9
  alpha-D-glucose 6-phosphate = beta-D-fructose 6-phosphate [RHEA:11816]
  Location: Cytoplasm
  Function: Catalyzes the reversible isomerization of glucose-6-phosphate to fructose-6-phosphate.
  Evidence for the pathway: by sequence model

Sub-pathway: pyruvate from D-glyceraldehyde 3-phosphate
Step 2 of 5: Phosphoglycerate kinase, gene pgk (A2cp1_2424), UniProt B8JBD5, EC 2.7.2.3
  (2R)-3-phosphoglycerate + ATP = (2R)-3-phospho-glyceroyl phosphate + ADP [RHEA:14801]
  Location: Cytoplasm
  Evidence for the pathway: by sequence model
Step 4 of 5: Enolase, gene eno (A2cp1_2305), UniProt B8JAC4, EC 4.2.1.11
  (2R)-2-phosphoglycerate = phosphoenolpyruvate + H2O [RHEA:10164]
  Cofactors: Mg(2+)
  Location: Cytoplasm. Secreted. Cell surface
  Function: Catalyzes the reversible conversion of 2-phosphoglycerate (2-PG) into phosphoenolpyruvate (PEP). It is essential for the degradation of carbohydrates via glycolysis.
  Evidence for the pathway: by sequence model

Pathway: glycolysis (carbohydrate degradation) in Anaeromyxobacter dehalogenans (strain ATCC BAA-258 / DSM 21875 / 2CP-1).
